TGF-beta-2-TGFR complex
Organism: Homo sapiens
Complex Portal accession: CPX-834
Also called: TGF-beta-2 signaling complex
Assembly: Heterohexamer

Cytokine-receptor complex that plays an important role in embryogenesis, tissue development, cell proliferation, differentiation and maturation, immune regulation and carcinogenesis. Binding of TGFB2 (CPX-605) to its receptor subunits results in the phosphorylation of TGFBR1 on Thr-185 and Thr-186 by the constitutively active TGFBR2. Activated TGFBR1 phosphorylates SMAD2 (Q15796) which dissociates from the receptor and activates the canonical SMAD-dependent TGF-beta signaling cascade.

Properties: Complex assembly is sequential and cooperative, starting with TGFB2:TGFR2 followed by addition of TGFR1. TGFR2 binds with high affinity and is responsible for cooperative recruitment and transphosphorylation of its low-affinity TGFR1 partner.

Gene Ontology: plasma membrane (GO:0005886); protein serine/threonine kinase activity (GO:0004674); ATP binding (GO:0005524); transforming growth factor beta receptor signaling pathway (GO:0007179); transforming growth factor beta1-type II receptor-type I receptor complex (GO:0070021); SMAD binding (GO:0046332); transforming growth factor beta receptor activity, type I (GO:0005025)

Components:
1. TGFBR1 (TGF-beta receptor type-1, UniProt P36897), 2 copies
2. TGFBR2 (TGF-beta receptor type-2, UniProt P37173), 2 copies
3. TGFB2 processed chain (Transforming growth factor beta-2 proprotein, UniProt P61812-PRO_0000033785), 2 copies

Disease: Cancer [MONDO:0004992]: a malignant neoplasm in which new abnormal tissue grow by excessive cellular division and proliferation more rapidly than normal and continues to grow after the stimuli that initiated the new growth cease. TGFbeta acts as tumor suppressor in normal epithelium inhibiting cell proliferation and induces apoptosis. In later stages of tumor progression TGF-beta signaling has pro-oncogenic function.; Camurati-Englemann disease (CED) [MONDO:0007542]: is a rare, clinically variable bone dysplasia syndrome characterized by hyperostosis of the long bones, skull, spine and pelvis, associated with severe pain in the extremities, a wide-based waddling gait, joint contractures, muscle weakness and easy fatigability. In more than 90% of patients, mutations in the transforming growth factor TGFB1 gene (19q13.1) are detected.
EC: 2.7.11.30
Rhea reactions: RHEA:44880, RHEA:18673
Evidence: biological system reconstruction evidence based on paralogy evidence used in manual assertion (ECO:0005546)
References: PMID 9389648, PMID 20207738, PMID 22943793